Pentose phosphate pathway in Shewanella baltica (strain OS195)

Class: Carbohydrate degradation

Sub-pathway: D-ribose 5-phosphate from D-ribulose 5-phosphate (non-oxidative stage)
Step 1 of 1: Ribose-5-phosphate isomerase A, gene rpiA (Sbal195_3514), UniProt A9L0P5, EC 5.3.1.6
  aldehydo-D-ribose 5-phosphate = D-ribulose 5-phosphate [RHEA:14657]
  Evidence for the pathway: by sequence model

Sub-pathway: D-glyceraldehyde 3-phosphate and beta-D-fructose 6-phosphate from D-ribose 5-phosphate and D-xylulose 5-phosphate (non-oxidative stage)
Step 2 of 3: Transaldolase, gene tal (Sbal195_1145), UniProt A9L4T6, EC 2.2.1.2
  D-sedoheptulose 7-phosphate + D-glyceraldehyde 3-phosphate = D-erythrose 4-phosphate + beta-D-fructose 6-phosphate [RHEA:17053]
  Location: Cytoplasm
  Function: Transaldolase involved in the non-oxidative phase in the pentose phosphate pathway. Catalyzes the reversible conversion of sedoheptulose-7-phosphate and D-glyceraldehyde 3-phosphate into erythrose-4-phosphate and beta-D-fructose 6-phosphate. Transaldolase is important for the balance of metabolites in the pentose-phosphate pathway.
  Evidence for the pathway: by sequence model
